Uracil degradation via oxidative pathway: steps and enzymes across species

Class: Pyrimidine metabolism. Curated in 2 organisms.

Sub-pathway: malonate and urea from uracil
Step 2 of 3:
- Barbiturase 1 (EC 3.5.2.1), 1 protein: barbiturate + H2O = 3-oxo-3-ureidopropanoate
- Barbiturase 2 (EC 3.5.2.1), 1 protein: barbiturate + H2O = 3-oxo-3-ureidopropanoate
- Barbiturase (EC 3.5.2.1), 1 protein: barbiturate + H2O = 3-oxo-3-ureidopropanoate
